MNXR202462: reaction in the MetaNetX namespace

Reaction: 2 Fe(II)-[cytochrome b5] (MNXM1090125) + sphing-4-enine (MNXM1364421) + O2 (MNXM735438) = 2 Fe(III)-[cytochrome b5] (MNXM1090126) + sphinga-4E,14Z-dienine (MNXM37763) + 2 H2O (WATER)
Not balanced or not checked.

The same reaction in each source database:
- Rhea 76483: sphing-4-enine + 2 Fe(II)-[cytochrome b5] + O2 + 2 H(+) = sphinga-4E,14Z-dienine + 2 Fe(III)-[cytochrome b5] + 2 H2O
